Reaction catalysed:
- N(omega)-(ADP-D-ribosyl)-L-arginyl-[protein] + H2O = ADP-D-ribose + L-arginyl-[protein]
- N(omega)-(ADP-D-ribosyl)-L-arginine + H2O = ADP-D-ribose + L-arginine
Rhea reactions: N(omega)-(ADP-D-ribosyl)-L-arginyl-[protein] + H2O = ADP-D-ribose + L-arginyl-[protein] (RHEA:14885); N(omega)-(ADP-D-ribosyl)-L-arginine + H2O = ADP-D-ribose + L-arginine (RHEA:20784)
Cofactors recorded on its proteins: Mg(2+) (8)

Swiss-Prot proteins (10 in 9 organisms):
- Bos taurus (Bovine): ADPRH (Q32KR8)
- Dictyostelium discoideum (Social amoeba): adprh (Q54H71)
- Drosophila melanogaster (Fruit fly): CG2909 (Q9W2W5), CG3568 (Q9W4J9)
- Homo sapiens (Human): ADPRH (P54922)
- Mus musculus (Mouse): Adprh (P54923)
- Pseudomonas putida (strain DSM 28064 / B6-2): tri1 (A0A168WVR6)
- Pseudomonas putida (strain GB-1): tri1 (B0KTG8)
- Rattus norvegicus (Rat): Adprh (Q02589)
- Serratia proteamaculans (strain 568): tri1 (A8GG79)

This is EC 3.2.2.19, [protein ADP-ribosylarginine] hydrolase.
Other names: ADP-ribose-L-arginine cleavage enzyme; ADP-ribose-L-arginine cleaving enzyme; ADP-ribosylarginine hydrolase; N(omega)-(ADP-D-ribosyl)-L-arginine ADP-ribosylhydrolase
Class: Hydrolases (EC 3.-.-.-) > Glycosylases (EC 3.2.-.-) > Hydrolyzing N-glycosyl compounds (EC 3.2.2.-)
Comments:
- The enzyme will remove ADP-D-ribose from arginine residues in ADP-ribosylated proteins.
